A compound

Properties
* Formula: C22H31N4O9P
* Exact mass: 526.1829
* Mol weight: 526.48

Reactions
* Dimethylallyl phosphate + Reduced FMN <=> this compound + Orthophosphate (R11225, EC 2.5.1.129)

Pathways
* Riboflavin metabolism (map00740)
* Metabolic pathways (map01100)

Name of this compound: Prenylated FMNH2
KEGG compound C21215
Also called: Reduced prFMN

Cross-references
* PubChem: 315431330
